a 1,2-diacyl-sn-glycero-3-phosphoethanolamine (cpd40178) in ModelSEED biochemistry

formula C7H12NO8PR2, charge 0; SMILES *C(=O)OC[C@H](COP(=O)([O-])OCC[NH3+])OC(*)=O

Synonyms: (2R)-1,2-diacylglycero-3-phosphoethanolamine zwitterion

ChEBI 64612

Formed in:
- L-1-Lysophosphatidylethanolamine + Long-Chain-Acyl-ACPs <=> ACP + a 1,2-diacyl-sn-glycero-3-phosphoethanolamine (rxn48609)
- H+ + L-1-PHOSPHATIDYL-SERINE <=> CO2 + a 1,2-diacyl-sn-glycero-3-phosphoethanolamine (rxn49373)
- CDPethanolamine + a 1,2-diacyl-sn-glycerol <=> CMP + H+ + a 1,2-diacyl-sn-glycero-3-phosphoethanolamine (rxn50118)
- an acyl-CoA + a 1-acyl-sn-glycero-3-phosphoethanolamine <=> CoA + a 1,2-diacyl-sn-glycero-3-phosphoethanolamine (rxn50128)
- H2O [inside] + ATP [inside] + a 1,2-diacyl-sn-glycero-3-phosphoethanolamine [inside] => ADP [inside] + Phosphate [inside] + H+ [inside] + a 1,2-diacyl-sn-glycero-3-phosphoethanolamine [outside] (rxn50509)
- a 1,2-diacyl-sn-glycero-3-phosphoethanolamine [inside] <=> a 1,2-diacyl-sn-glycero-3-phosphoethanolamine [outside] (rxn50901)
- a 1-acyl-sn-glycero-3-phosphocholine + a 1-acyl-sn-glycero-3-phosphoethanolamine <=> Glycerophosphocholine + a 1,2-diacyl-sn-glycero-3-phosphoethanolamine (rxn51967)
- H2O [inside] + ATP [inside] + a 1,2-diacyl-sn-glycero-3-phosphoethanolamine [outside] => ADP [inside] + Phosphate [inside] + H+ [inside] + a 1,2-diacyl-sn-glycero-3-phosphoethanolamine [inside] (rxn56028)
- H2O + [protein]-C-terminal L-amino acid-glycyl-phosphatidylethanolamide <=> a 1,2-diacyl-sn-glycero-3-phosphoethanolamine + [protein]-C-terminal L-amino acid-glycine (rxn56342)
- L-1-Lysophosphatidylethanolamine + C26-CoA <=> CoA + a 1,2-diacyl-sn-glycero-3-phosphoethanolamine (rxn56956)
Consumed in:
- S-Adenosyl-L-methionine + a 1,2-diacyl-sn-glycero-3-phosphoethanolamine <=> S-Adenosyl-homocysteine + H+ + 1,2-diacyl-sn-glycero-3-phospho-N-methylethanolamine (rxn48669)
- kdo2-lipid a + a 1,2-diacyl-sn-glycero-3-phosphoethanolamine <=> a 1,2-diacyl-sn-glycerol + 7-O-[2-aminoethoxy(hydroxy)phosphoryl]-alpha-Kdo-(2->4)-alpha-Kdo-(2->6)-lipid A (rxn49636)
- L-Serine + a 1,2-diacyl-sn-glycero-3-phosphoethanolamine <=> Aminoethanol + L-1-PHOSPHATIDYL-SERINE (rxn49799)
- a 1,2-diacyl-sn-glycerol + a 1,2-diacyl-sn-glycero-3-phosphoethanolamine <=> a 1-acyl-sn-glycero-3-phosphoethanolamine + a triacyl-sn-glycerol (rxn50102)
- a 2-acylglycerol + a 1,2-diacyl-sn-glycero-3-phosphoethanolamine <=> a 1,2-diacyl-sn-glycerol + a 1-acyl-sn-glycero-3-phosphoethanolamine (rxn50104)
- 1-Acyl-sn-glycerols + a 1,2-diacyl-sn-glycero-3-phosphoethanolamine <=> a 1,2-diacyl-sn-glycerol + a 1-acyl-sn-glycero-3-phosphoethanolamine (rxn50106)
- 2 H2O + a 1,2-diacyl-sn-glycero-3-phosphoethanolamine <=> Glycerophosphoethanolamine + 2 a carboxylate (rxn50122)
- a 1,2-diacyl-sn-glycero-3-phosphoethanolamine + 1'-[1,2-diacyl-sn-glycero-3-phospho],3'-[1-acyl-sn-glycero-3-phospho]-glycerol <=> a cardiolipin + a 1-acyl-sn-glycero-3-phosphoethanolamine (rxn50428)
- an N-acylsphing-4-enine + a 1,2-diacyl-sn-glycero-3-phosphoethanolamine <=> Ceramide phosphoethanolamine + a 1,2-diacyl-sn-glycerol (rxn50464)
- a 1,2-diacyl-sn-glycero-3-phosphoethanolamine + 3-acyl-sn-glycerol <=> a 1-acyl-sn-glycero-3-phosphoethanolamine + 1,3-diacyl-sn-glycerol (rxn51081)
- a 2-acylglycerol + a 1,2-diacyl-sn-glycero-3-phosphoethanolamine <=> a 1-acyl-sn-glycero-3-phosphoethanolamine + a 2,3-diacyl-sn-glycerol (rxn51083)
- C16 dihydroceramide + a 1,2-diacyl-sn-glycero-3-phosphoethanolamine <=> a 1,2-diacyl-sn-glycerol + N-hexadecanoyl-sphinganine-1-phosphoethanolamine (rxn51486)
- an N-acylsphinganine + a 1,2-diacyl-sn-glycero-3-phosphoethanolamine <=> a 1,2-diacyl-sn-glycerol + an N-acylsphinganine-1-phosphoethanolamine (rxn51487)
- a 1,2-diacyl-sn-glycero-3-phosphoethanolamine + N-hexadecanoyl-(4R)-hydroxysphinganine <=> a 1,2-diacyl-sn-glycerol + N-hexadecanoyl-(4R)-hydroxysphinganine-1-phosphoethanolamine (rxn51489)
- Ceramide II + a 1,2-diacyl-sn-glycero-3-phosphoethanolamine <=> a 1,2-diacyl-sn-glycerol + an N-acyl-(4R)-4-hydroxysphinganine-1-phosphoethanolamine (rxn51490)
- Phosphatidylglycerol + a 1,2-diacyl-sn-glycero-3-phosphoethanolamine <=> Aminoethanol + a cardiolipin (rxn51637)
- H2O + a 1,2-diacyl-sn-glycero-3-phosphoethanolamine <=> Carboxylic acid + L-1-Lysophosphatidylethanolamine (rxn51910)
- N-(acetyl)-sphing-4-enine + a 1,2-diacyl-sn-glycero-3-phosphoethanolamine <=> a 1-acyl-sn-glycero-3-phosphoethanolamine + 1-O-acyl-N-(acetyl)-sphing-4-enine (rxn51936)
- N-(acetyl)-sphing-4-enine + a 1,2-diacyl-sn-glycero-3-phosphoethanolamine <=> L-1-Lysophosphatidylethanolamine + 1-O-acyl-N-(acetyl)-sphing-4-enine (rxn51937)
- H2O + a 1,2-diacyl-sn-glycero-3-phosphoethanolamine <=> Carboxylic acid + a 1-acyl-sn-glycero-3-phosphoethanolamine (rxn51947)
- a 1,2-diacyl-sn-glycero-3-phosphocholine + a 1,2-diacyl-sn-glycero-3-phosphoethanolamine <=> H+ + N-acyl-1,2-diacyl-sn-glycero-3-phosphoethanolamine + a monoacyl-sn-glycero-3-phosphocholine (rxn51954)
- a 1,2-diacyl-sn-glycero-3-phosphocholine + a 1,2-diacyl-sn-glycero-3-phosphoethanolamine <=> H+ + a 2-acyl-sn-glycero-3-phosphocholine + N-acyl-1,2-diacyl-sn-glycero-3-phosphoethanolamine (rxn52035)
- a 1,2-diacyl-sn-glycero-3-phosphocholine + a 1,2-diacyl-sn-glycero-3-phosphoethanolamine <=> H+ + a 1-acyl-sn-glycero-3-phosphocholine + N-acyl-1,2-diacyl-sn-glycero-3-phosphoethanolamine (rxn52036)
- H+ + Diphosphoryl hexaacyl lipid A + a 1,2-diacyl-sn-glycero-3-phosphoethanolamine <=> Lipid-A-1-2-aminoethyl-PP + a 1,2-diacyl-sn-glycerol (rxn52366)
- H+ + Diphosphoryl hexaacyl lipid A + a 1,2-diacyl-sn-glycero-3-phosphoethanolamine <=> Lipid-A-4prime-2-aminoethyl-PP + a 1,2-diacyl-sn-glycerol (rxn52367)
- H+ + Lipid-A-1-2-aminoethyl-PP + a 1,2-diacyl-sn-glycero-3-phosphoethanolamine <=> Lipid-A-1-4prime-2-aminoethyl-PP + a 1,2-diacyl-sn-glycerol (rxn52368)
- kdo2-lipid iva + a 1,2-diacyl-sn-glycero-3-phosphoethanolamine <=> phosphatidylethanolamine-KDO2-lipidA + a 1,2-diacyl-sn-glycerol (rxn52369)
- H+ + lipid A + a 1,2-diacyl-sn-glycero-3-phosphoethanolamine <=> lipid A 4'-(2-aminoethyl diphosphate) + a 1,2-diacyl-sn-glycerol (rxn53201)
- H+ + lipid A + a 1,2-diacyl-sn-glycero-3-phosphoethanolamine <=> lipid A 1-(2-aminoethyl diphosphate) + a 1,2-diacyl-sn-glycerol (rxn53202)
- a 1-acyl-sn-glycero-3-phosphocholine + a 1,2-diacyl-sn-glycero-3-phosphoethanolamine <=> a 1,2-diacyl-sn-glycero-3-phosphocholine + a 1-acyl-sn-glycero-3-phosphoethanolamine (rxn56371)